Organism: Symbiobacterium thermophilum (strain DSM 24528 / JCM 14929 / IAM 14863 / T)

Member: S-adenosylmethionine:tRNA ribosyltransferase-isomerase, gene queA (STH1165), UniProt Q67Q93, EC 2.4.99.17
  7-aminomethyl-7-carbaguanosine(34) in tRNA + S-adenosyl-L-methionine = epoxyqueuosine(34) in tRNA + adenine + L-methionine + 2 H(+) [RHEA:32155]
  Location: Cytoplasm
  Function: Transfers and isomerizes the ribose moiety from AdoMet to the 7-aminomethyl group of 7-deazaguanine (preQ1-tRNA) to give epoxyqueuosine (oQ-tRNA).
  Evidence for the pathway: by sequence model
Member: Queuine tRNA-ribosyltransferase, gene tgt (STH1166), UniProt Q67Q92, EC 2.4.2.29
  7-aminomethyl-7-carbaguanine + guanosine(34) in tRNA = 7-aminomethyl-7-carbaguanosine(34) in tRNA + guanine [RHEA:24104]
  Cofactors: Zn(2+)
  Evidence for the pathway: by sequence model

Pathway: tRNA-queuosine biosynthesis (trna modification) in Symbiobacterium thermophilum (strain DSM 24528 / JCM 14929 / IAM 14863 / T).
